Regulon: COL1 regulon
Species: Arabidopsis thaliana
Database: ATRM (Arabidopsis Transcriptional Regulatory Map)
Regulator gene: AT5G15850, CONSTANS-like 1

Activated targets (1):
- ERF2 (AT5G47220), ethylene responsive element binding factor 2: PMID 16183832
